Sphingosine 1-phosphate receptors
Organism: Homo sapiens
Source: HGNC, mainclass

Members (5):
S1PR1, S1PR2, S1PR3, S1PR4, S1PR5